Trp_leader regulon
Enterobacter sp. 638, RegPrecise 3

Biological process: Tryptophan biosynthesis
Regulator family: RF00513
Regulog: Trp_leader - Enterobacteriales
Regulator type: RNA regulatory element
Size: 5 genes in 1 operons
Method: comparative genomics reconstruction; positions are relative to the first gene's start codon

Regulated operons:
- trpE-trpGD-trpC-trpB-trpA. Element: ACGGTTGGTGGCGCA... at -117 (score 70.4). Genes: trpE (Ent638_2204): Anthranilate synthase, aminase component (EC 4.1.3.27); trpGD (Ent638_2205): Anthranilate synthase, amidotransferase component (EC 4.1.3.27) / Anthranilate phosphoribosyltransferase (EC 2.4.2.18) # TrpAb/TrpB; trpC (Ent638_2206): Indole-3-glycerol phosphate synthase (EC 4.1.1.48) / Phosphoribosylanthranilate isomerase (EC 5.3.1.24); trpB (Ent638_2207): Tryptophan synthase beta chain (EC 4.2.1.20); trpA (Ent638_2208): Tryptophan synthase alpha chain (EC 4.2.1.20).
